Arsenic signaling
Influence of arsenate and arsenite on signal transduction pathways: an update. Ingrid L. Druwe, et al. Arch Toxicol. ;84(8):585-596. PMC2911141, F1

Arsenic signaling. Arsenate [As(V)] may enter the cell through phosphate anti-transporters located at the cell membrane, which normally transport phosphate into the cell and hydroxide out of the cell. Arsenite [As(III)] may enter the cell via cell diffusion or through aquaporin transporters (AQP9) located the cell membrane. There is evidence that AQP9 may transport arsenite out of the cell. At physiological pH arsenate is reduced to arsenite, which may undergo a Fenton reaction and produce reactive oxygen species (ROS). ROS may interact with NF-E2 related factor 2 (Nrf2) which would then cause Nrf2 to disassociate from the Keap1-Cul3 complex and translocate to the nucleus. In the nucleus, Nrf2 binds to a small MAF protein and to the antioxidant response element (ARE) located at the promoter region of phase II and antioxidant genes, resulting in the transcription of anti-oxidant enzymes such as NQO1, GST, and HO-1. Arsenite activates the G-protein-coupled receptor, S1P1. Activation of the S1P1 receptor has been shown to activate the Ras-Raf pathway leading to cell proliferation and survival

Text mining of the figure suggests these Mus musculus genes: oh, Aqp9, ras, Nfe2l2, Cul3, 106821731
